One subsystem of iEC1368_DH5a, a genome-scale metabolic model of Escherichia coli DH5[alpha]: 17 reactions and 22 genes.
The model file names no subsystems; reactions are grouped by the subsystem or pathway that their identifiers have in BiGG, VMH, KEGG or MetaCyc, so a group may be only a fragment of its pathway.

1. 4-(2-Aminoethyl)-1,2-benzenediol:oxygen oxidoreductase(deaminating)(flavin-containing), EC 1.4.3.4, 1.4.9.2, 1.4.3.21, 1.4.99.4
   Dopamine + H2O + O2 => 3,4-Dihydroxyphenylacetaldehyde + Hydrogen peroxide + Ammonium  (periplasm)
   Genes: TynA

2. Allantoinase, EC 3.5.2.5
   Allantoin + H2O => Allantoate + H+  (cytosol)
   Genes: AllB

3. Carbamate kinase, EC 2.7.2.2
   ATP + CO2 + Ammonium <=> ADP + Carbamoyl phosphate + 2 H+  (cytosol)
   Genes: YbcF or Deleted or YqeA

4. Cyanate aminohydrolase, EC 4.2.1.104
   Cyanate + 3 H+ + Bicarbonate => 2 CO2 + Ammonium  (cytosol)
   Genes: CynS

5. Nitric oxide dioxygenase, EC 1.14.12.17
   NADH + 2 Nitric oxide + 2 O2 => H+ + NAD+ + 2 Nitrate  (cytosol)
   Genes: Hmp

6. Nitric oxide dioxygenase, EC 1.14.12.17
   NADPH + 2 Nitric oxide + 2 O2 => H+ + NADP+ + 2 Nitrate  (cytosol)
   Genes: Hmp

7. Oxamate transcarbamoylase, EC 2.1.3.5
   Oxalureate + Phosphate => Carbamoyl phosphate + Oxamate  (cytosol)

8. Phenethylamine oxidase, EC 1.4.3.4, 1.4.3.22, 1.4.3.21, 1.4.3.6
   H2O + O2 + Phenethylamine => Hydrogen peroxide + Ammonium + Phenylacetaldehyde  (periplasm)
   Genes: TynA

9. NADH:flavorubredoxin oxidoreductase, EC 1.7.1.14
   H+ + NADH + 2 Nitric oxide => H2O + Nitrous oxide + NAD+  (cytosol)
   Genes: NorV and NorW

10. Nitrate reductase (Ubiquinol-8)
   Nitrate [periplasm] + Ubiquinol-8 [cytosol] => H2O [periplasm] + Nitrite [periplasm] + Ubiquinone-8 [cytosol]
   Genes: (NapB and NapA) and NapC and NapG and NapH

11. Nitrite Reductase (Ubiquinole-8, periplasm)
   2 H+ [periplasm] + Nitrite [periplasm] + 3 Ubiquinol-8 [cytosol] => 2 H2O [periplasm] + Ammonium [periplasm] + 3 Ubiquinone-8 [cytosol]
   Genes: NrfA and NrfB and NrfC and NrfD

12. Nitrite Reductase (Menaquinole-8, periplasm)
   2 H+ [periplasm] + 3 Menaquinol 8 [cytosol] + Nitrite [periplasm] => 2 H2O [periplasm] + 3 Menaquinone 8 [cytosol] + Ammonium [periplasm]
   Genes: NrfA and NrfB and NrfC and NrfD

13. Nitrate reductase (Menaquinol-8) (periplasm), EC 1.7.99.4
   Menaquinol 8 [cytosol] + Nitrate [periplasm] => H2O [periplasm] + Menaquinone 8 [cytosol] + Nitrite [periplasm]
   Genes: (NapB and NapA) and NapC

14. Tyramine:oxygen oxidoreductase(deaminating)(flavin-containing) (periplasm), EC 1.4.3.4, 1.4.3.22, 1.4.9.2, 1.4.3.21, 1.4.99.4
   H2O + O2 + Tyramine => 4-Hydroxyphenylacetaldehyde + Hydrogen peroxide + Ammonium  (periplasm)
   Genes: TynA

15. Allophanate hydrolase, EC 3.5.1.54
   Allophanate + H2O + 3 H+ => 2 CO2 + 2 Ammonium  (cytosol)
   Genes: YbgJ or YbgK

16. Ureidoglycine aminohydrolase
   H2O + S-ureidoglycine => Ammonium + (-)-Ureidoglycolate  (cytosol)
   Genes: YlbA

17. Ureidoglycolate hydrolase, EC 3.5.3.19, 3.5.1.116
   H2O + 2 H+ + (-)-Ureidoglycolate => CO2 + Glyoxylate + 2 Ammonium  (cytosol)
   Genes: AllA

Genes: TynA, AllB, YbcF, Deleted, YqeA, CynS, Hmp, NrfA, NrfB, NrfC, NrfD, NorV, NorW, NapB, NapA, NapC, NapG, NapH, AllA, YbgJ, YbgK, YlbA

Subsystem: Nitrogen metabolism